MNXR165381: reaction in the MetaNetX namespace

Reaction: PMF (MNXM01) [side 1] + dityrosine (MNXM737499) [side 2] = PMF (MNXM01) [side 2] + dityrosine (MNXM737499) [side 1]
Mass and charge balanced. Transport between compartments.
Compounds:
- PMF (MNXM01; mnx:PMF), H, charge 1, SMILES [H+]
- dityrosine (MNXM737499; chebi:50607), C18H20N2O6, charge 0, SMILES NC(CC1=CC(C2=C(O)C=CC(CC(N)C(=O)O)=C2)=C(O)C=C1)C(=O)O

The same reaction in each source database:
- MetaCyc TRANS-RXN-388: dityrosine [outside] + H+ [inside] => dityrosine [inside] + H+ [outside]
